Reaction: NADH (MNXM10) + a (2E,12S)-12-methyltetradec-2-enoyl-[acp] (MNXM1133785) + H(+) (MNXM1) = a (12S)-12-methyltetradecanoyl-[acp] (MNXM1133787) + NAD(+) (MNXM8)
Mass and charge balanced.
Compounds:
- NADH (MNXM10; chebi:57945), C21H27N7O14P2, charge -2, SMILES NC(=O)C1=CN([C@@H]2O[C@H](COP(=O)([O-])OP(=O)([O-])OC[C@H]3O[C@@H](N4C=NC5=C4N=CN=C5N)[C@H](O)[C@@H]3O)[C@@H](O)[C@H]2O)C=CC1
- a (2E,12S)-12-methyltetradec-2-enoyl-[acp] (MNXM1133785; metacycM:12-Methyltetradec-2-enoyl-ACPs), C29H51N3O9PS*2, charge -1, SMILES [*]N[C@@H](COP(=O)([O-])OCC(C)(C)[C@@H](O)C(=O)NCCC(=O)NCCSC(=O)/C=C/CCCCCCCC[C@@H](C)CC)C([*])=O
- H(+) (MNXM1; mnx:PROTON), H, charge 1, SMILES [H+]
- a (12S)-12-methyltetradecanoyl-[acp] (MNXM1133787; metacycM:12-methyltetradecanoyl-ACPs), C29H53N3O9PS*2, charge -1, SMILES [*]N[C@@H](COP(=O)([O-])OCC(C)(C)[C@@H](O)C(=O)NCCC(=O)NCCSC(=O)CCCCCCCCCC[C@@H](C)CC)C([*])=O
- NAD(+) (MNXM8; chebi:57540), C21H26N7O14P2, charge -1, SMILES NC(=O)C1=CC=C[N+]([C@@H]2O[C@H](COP(=O)([O-])OP(=O)([O-])OC[C@H]3O[C@@H](N4C=NC5=C4N=CN=C5N)[C@H](O)[C@@H]3O)[C@@H](O)[C@H]2O)=C1

The same reaction in each source database:
- MetaCyc: a (12S)-12-methyltetradecanoyl-[acp] + NAD+ <= a (2E,12S)-12-methyltetradec-2-enoyl-[acp] + NADH + H+

Names: enoyl-[acyl-carrier-protein] reductase (NADH)
EC numbers: 1.3.1.9 (enoyl-[acyl-carrier-protein] reductase (NADH))
Source identifiers: MetaCyc RXN-21633
MetaNetX MNXR193280
